MNXR203862: reaction in the MetaNetX namespace

Reaction: 12-HT or M-VI, 12-hydroxy tacrolimus (MNXM1560247) [side 1] = 12-HT or M-VI, 12-hydroxy tacrolimus (MNXM1560247) [side 2]
Mass and charge balanced. Transport between compartments.

The same reaction in each source database:
- VMH 12HTACRitr: 12-HT or M-VI, 12-hydroxy tacrolimus [endoplasmic reticulum] => 12-HT or M-VI, 12-hydroxy tacrolimus [cytosol]
- VMH 12HTACRtep: 12-HT or M-VI, 12-hydroxy tacrolimus [cytosol] => 12-HT or M-VI, 12-hydroxy tacrolimus [extracellular]
